Acetyl-CoA biosynthesis in Oleidesulfovibrio alaskensis (strain ATCC BAA-1058 / DSM 17464 / G20) (Desulfovibrio alaskensis)

Class: Metabolic intermediate biosynthesis

Sub-pathway: acetyl-CoA from acetate
Step 1 of 2: Acetate kinase, gene ackA (Dde_3242), UniProt Q30WB0, EC 2.7.2.1
  acetate + ATP = acetyl phosphate + ADP [RHEA:11352]
  Cofactors: Mg(2+), Mn(2+)
  Location: Cytoplasm
  Evidence for the pathway: by sequence model
